Reactions of EC class 1.4.5 outside named pathways (BKMS-react)

1. electron-transfer quinone + H2O + D-amino acid = electron-transfer quinol + 2-oxo carboxylate + ammonium
   enzyme: D-amino acid dehydrogenase (quinone) (EC 1.4.5.1)
   note: natural substrates, generic
   ids: MetaCyc RXN-11193
2. D-proline + ubiquinone = 1-pyrroline-2-carboxylate + ubiquinol + H+
   enzyme: D-amino acid dehydrogenase (quinone) (EC 1.4.5.1)
   note: natural substrates
   ids: MetaCyc RXN-11196
3. D-alanine + oxidized acceptor + H2O = pyruvate + NH3 + reduced acceptor
   enzyme: D-amino acid dehydrogenase (quinone) (EC 1.4.5.1)
   note: natural substrates, generic
   ids: BRENDA BS402568